Skin as a critical window in unveiling the pathophysiologic principles of COVID-19
The skin as a critical window in unveiling the pathophysiologic principles of COVID-19. Cynthia Magro, et al. Clin Dermatol. 2021 November-December;39(6):934-965. PMC8298003, F22

Pathophysiologic mechanisms underlying severe COVID-19 including the role of Mannan Binding lectin and alternative pathway complement-mediated microvascular injury and the blunted interferon response. COVID-19, coronavirus disease 2019.

Candidate Homo sapiens genes, from OCR of the figure and alias matching: ACE2, C3, C5, VWF, TF
